EC 4.2.1.121: colneleate synthase (BRENDA)
Reaction: (9S,10E,12Z)-9-hydroperoxyoctadeca-10,12-dienoate = (8E)-9-[(1E,3Z)-nona-1,3-dien-1-yloxy]non-8-enoate + H2O
Class: Lyases > Carbon-oxygen lyases > Hydro-lyases
Synonyms: 9-DES, 9-divinyl ether synthase, CYP74 cytochrome P-450, CYP74D, CYP74D1, DES, DES1, divinyl ether synthase, DVE synthase, LeDES, NtDES1
MetaCyc pathways: divinyl ether biosynthesis I
KEGG pathways: Biosynthesis of secondary metabolites; alpha-Linolenic acid metabolism

Hamberg, M. Hidden stereospecificity in the biosynthesis of divinyl ether fatty acids (2005), FEBS J., 272, 736-743.
Organisms: Solanum tuberosum
Protein: var. Bintje
Reaction and mechanism: (9S,10E,12Z)-9-hydroperoxyoctadeca-10,12-dienoate = (8E)-9-[(1E,3Z)-nona-1,3-dien-1-yloxy]non-8-enoate + H2O (selective removal of the pro-R hydrogen at C-8 in the biosynthesis of colneleic acid)
Substrates and products: (9S,10E,12Z)-9-hydroperoxy-10,12-octadecadienoate -> (8E)-9-[(1E,3Z)-nona-1,3-dien-1-yloxy]non-8-enoic acid + H2O (selective removal of the pro-R hydrogen at C-8 in the biosynthesis of colneleic acid. Generation of colneleic acid from the (8R)-deuterated (9S)-hydroperoxide is accompanied by loss of most of the deuterium label (retention, 8%); product: i.e. colneleate); irrespective of which hydroperoxide regioisomer serves as the substrate, divinyl ether synthases abstracting the pro-R hydrogen generate divinyl ethers having an (E)-vinyl ether double bond, whereas enzymes abstracting the pro-S hydrogen produce divinyl ethers having a (Z)-vinyl ether double bond
Source tissue: tuber

Stumpe, M.; Kandzia, R.; Gobel, C.; Rosahl, S.; Feussner, I. A pathogen-inducible divinyl ether synthase (CYP74D) from elicitor-treated potato suspension cells (2001), FEBS Lett., 507, 371-376.
Organisms: Solanum tuberosum
Protein: DES (Q9AVQ1)
Natural substrates and products: (9S,10E,12Z)-9-hydroperoxy-10,12-octadecadienoate -> (8E)-9-[(1E,3Z)-nona-1,3-dien-1-yloxy]non-8-enoic acid + H2O (product: i.e. colneleate, the fatty acid derivative colneleate functions as a plant antimicrobial compound)
Substrates and products: (9S,10E,12Z)-9-hydroperoxy-10,12-octadecadienoate -> (8E)-9-[(1E,3Z)-nona-1,3-dien-1-yloxy]non-8-enoic acid + H2O (the corresponding 13-hydroperoxide is not accepted as substrate; product: i.e. colneleate, characterization of the product); (9S,10E,12Z,15Z)-9-hydroperoxy-10,12,15-octadecatrienoate -> (8E)-9-[(1E,3Z,6Z)-nona-1,3,6-trien-1-yloxy]non-8-enoic acid + H2O (the corresponding 13-hydroperoxide is not accepted as substrate; product: i.e. colnelenic acid)
KM: 0.0174 mM for (9S,10E,12Z)-9-hydroperoxy-10,12-octadecadienoate (pH 6.5); 0.0261 mM for (9S,10E,12Z,15Z)-9-hydroperoxy-10,12,15-octadecatrienoate (pH 6.5)
Source tissue: leaf (accumulation of divinyl ether synthase transcripts both upon infiltration of potato leaves with Pseudomonas syringae and after infection with Phytophthora infestans); root (present in roots of green-house-grown potato plants)
pH optimum: 5.5-7.5
Cloning: expression in Escherichia coli
Purification: recombinant enzyme
Names used: 9-DES; 9-divinyl ether synthase; CYP74D

Itoh, A.; Howe, G.A. Molecular cloning of a divinyl ether synthase. Identification as a CYP74 cytochrome P-450 (2001), J. Biol. Chem., 276, 3620-3627.
Organisms: Solanum lycopersicum
Protein: DES (Q9FPM6) (LeDES is a single copy gene located on the distal half of the long arm of chromosome one; cv. Castlemart)
Substrates and products: (9S,10E,12Z)-9-hydroperoxy-10,12-octadecadienoate -> (8E)-9-[(1E,3Z)-nona-1,3-dien-1-yloxy]non-8-enoic acid + H2O (poorly active against the the corresponding 13-hydroperoxide; product: i.e. colneleate, characterization of the product); (9S,10E,12Z,15Z)-9-hydroperoxy-10,12,15-octadecatrienoate -> (8E)-9-[(1E,3Z,6Z)-nona-1,3,6-trien-1-yloxy]non-8-enoic acid + H2O (poorly active against the the corresponding 13-hydroperoxide; product: i.e. colnelenate)
Cofactors: cytochrome P-450 (the enzyme has spectral properties of cytochrome P-450)
KM: 0.048 mM for (9S,10E,12Z,15Z)-9-hydroperoxy-10,12,15-octadecatrienoate (pH 7.0, 25°C); 0.067 mM for (9S,10E,12Z)-9-hydroperoxy-10,12-octadecadienoate (pH 7.0, 25°C)
kcat: 500 s-1 for (9S,10E,12Z,15Z)-9-hydroperoxy-10,12,15-octadecatrienoate (pH 7.0, 25°C); 890 s-1 for (9S,10E,12Z)-9-hydroperoxy-10,12-octadecadienoate (pH 7.0, 25°C)
kcat/KM: 10420 mM-1 s-1 for (9S,10E,12Z,15Z)-9-hydroperoxy-10,12,15-octadecatrienoate (pH 7.0, 25°C); 13280 mM-1 s-1 for (9S,10E,12Z)-9-hydroperoxy-10,12-octadecadienoate (pH 7.0, 25°C)
Source tissue: root (LeDES transcripts are most abundant in roots. A low level of LeDES mRNA is observed in stem tissue, but no accumulation is detected in flower buds, petioles, cotyledons, or leaves. Extracts from roots of young plants, but not extracts from stem or leaf tissue, catalyze efficient formation of colneleate from the hydroperoxide precursor); stem (LeDES transcripts are most abundant in roots. A low level of LeDES mRNA is observed in stem tissue, but no accumulation is detected in flower buds, petioles, cotyledons, or leaves. Extracts from roots of young plants, but not extracts from stem or leaf tissue, catalyze efficient formation of colneleate from the hydroperoxide precursor)
Subunits: x * 55254, calculated from sequence
Molecular weight: 55254 Da (x * 55254, calculated from sequence)
Cloning: expression in Escherichia coli
Names used: CYP74 cytochrome P-450; CYP74D1; LeDES

G๖bel, C.; Feussner, I.; Schmidt, A.; Scheel, D.; Sanchez-Serrano, J.; Hamberg, M.; Rosahl, S. Oxylipin profiling reveals the preferential stimulation of the 9-lipoxygenase pathway in elicitor-treated potato cells (2001), J. Biol. Chem., 276, 6267-6273.
Organisms: Solanum tuberosum
Protein: cv. Desiree
Function: metabolism (preferential stimulation of the 9-lipoxygenase pathway in elicitor-treated potato cells)
Source tissue: cell culture (preferential stimulation of the 9-lipoxygenase pathway in elicitor-treated potato cells)

Crombie, L.; Morgan, D.O.; Smith, E.H. The enzymic formation of colneleic acid, a divinyl ether fatty acid: experiments with [(9S)-18O2]hydroperoxyoctadeca-(10E),(12Z)-dienoic acid (1987), J. Chem. Soc. Chem. Commun., 1987, 502-503.
Organisms: Solanum tuberosum
Reaction and mechanism: (9S,10E,12Z)-9-hydroperoxyoctadeca-10,12-dienoate = (8E)-9-[(1E,3Z)-nona-1,3-dien-1-yloxy]non-8-enoate + H2O (the oxygen inserted enzymically between carbons 9- and 10- of the C-18 chain in forming colneleic acid originates from 18O2 gas via the hydroperoxide group of linoleic acid. A mechanism is proposed)
Substrates and products: (9S,10E,12Z)-9-hydroperoxy-10,12-octadecadienoate -> (8E)-9-[(1E,3Z)-nona-1,3-dien-1-yloxy]non-8-enoic acid + H2O (product: i.e. colneleate)
Source tissue: tuber

Crombie, L.; Morgan, D.O.; Smith, E.H. An isotopic study (2H and 18O) of the enzymic conversion of linoleic acid into colneleic acid with carbon chain fracture: the origin of shorter chain aldehydes (1991), J. Chem. Soc. Perkin Trans. I, 1991, 567-575.
Organisms: Solanum tuberosum
Reaction and mechanism: (9S,10E,12Z)-9-hydroperoxyoctadeca-10,12-dienoate = (8E)-9-[(1E,3Z)-nona-1,3-dien-1-yloxy]non-8-enoate + H2O (intervention of an epoxycarbonium ion intermediate. A mechanism is proposed)
Substrates and products: (9S,10E,12Z)-9-hydroperoxy-10,12-octadecadienoate -> (8E)-9-[(1E,3Z)-nona-1,3-dien-1-yloxy]non-8-enoic acid + H2O (intervention of an epoxycarbonium ion intermediate. A mechanism is proposed; product: i.e. colneleate)
Source tissue: tuber
pH optimum: 9
Purification: partial

Fahlstadius, P.; Hamberg, M. Stereospecific removal of the pro-R hydrogen at C-8 of (9S)-hydroperoxyoctadecadienoic acid in the biosynthesis of colneleic acid (1990), J. Chem. Soc. Perkin Trans., 1990, 2027-2030.
Organisms: Solanum tuberosum, Solanum tuberosum Bintje
Protein: Bintje [Solanum tuberosum, Solanum tuberosum Bintje]
Reaction and mechanism: (9S,10E,12Z)-9-hydroperoxyoctadeca-10,12-dienoate = (8E)-9-[(1E,3Z)-nona-1,3-dien-1-yloxy]non-8-enoate + H2O (selective removal of the pro-R hydrogen at C-8 in the biosynthesis of colneleic acid) [Solanum tuberosum]
Natural substrates and products: (9S,10E,12Z)-9-hydroperoxy-10,12-octadecadienoate -> (8E)-9-[(1E,3Z)-nona-1,3-dien-1-yloxy]non-8-enoic acid + H2O (product: i.e. colneleate) [Solanum tuberosum, Solanum tuberosum Bintje]
Substrates and products: (9S,10E,12Z)-9-hydroperoxy-10,12-octadecadienoate -> (8E)-9-[(1E,3Z)-nona-1,3-dien-1-yloxy]non-8-enoic acid + H2O (selective removal of the pro-R hydrogen at C-8 in the biosynthesis of colneleic acid; product: i.e. colneleate) [Solanum tuberosum, Solanum tuberosum Bintje]

Fammartino, A.; Cardinale, F.; G๖bel, C.; Mene-Saffrane, L.; Fournier, J.; Feussner, I.; Esquerre-Tugaye, M.T. Characterization of a divinyl ether biosynthetic pathway specifically associated with pathogenesis in tobacco (2007), Plant Physiol., 143, 378-388.
Organisms: Nicotiana tabacum
Protein: DES1 (Q8W2N5)
Substrates and products: (9S,10E,12Z)-9-hydroperoxy-10,12-octadecadienoate -> (8E)-9-[(1E,3Z)-nona-1,3-dien-1-yloxy]non-8-enoic acid + H2O (the corresponding 13-hydroperoxide is a poor substrate; product: i.e. colneleate, characterization of the product); (9S,10E,12Z,15Z)-9-hydroperoxy-10,12,15-octadecatrienoate -> (8E)-9-[(1E,3Z,6Z)-nona-1,3,6-trien-1-yloxy]non-8-enoic acid + H2O (the corresponding 13-hydroperoxide is a poor substrate; product: i.e. colnelenate)
Function: physiological function (9-lipoxygenase and divinyl ether synthase act together and form divinyl ethers in response to pathogen attack)
Localisation: cytoplasm
Source tissue: root
Cloning: expression in Escherichia coli as a glutathione S-transferase fusion protein
Purification: recombinant glutathione S-transferase fusion protein
Names used: NtDES1

Stumpe, M.; Feussner, I. Formation of oxylipins by CYP74 enzymes (2006), Phytochem. Rev., 5, 347-357.
Organisms: Solanum tuberosum
Protein: DES (Q9AVQ1)
Substrates and products: (9S)-hydroperoxylinoleic acid + H2O -> colneleic acid; 13-hydroperoxides are only poor substrates
Names used: DES; divinyl ether synthase

Eschen-Lippold, L.; Rothe, G.; Stumpe, M.; Goebel, C.; Feussner, I.; Rosahl, S. Reduction of divinyl ether-containing polyunsaturated fatty acids in transgenic potato plants (2007), Phytochemistry, 68, 797-801.
Organisms: Solanum tuberosum
Substrates and products: (9S,10E,12Z)-9-hydroperoxy-10,12-octadecadienoic acid + H2O -> colneleic acid (product: i.e. 9-[1'E,3'Z-nonadienyloxy]-8E-nonenoic acid); (9S,10E,12Z,15Z)-9-hydroperoxy-10,12,15-octadecatrienoic acid + H2O -> colnelenic acid (product: i.e 9-[1'E,3'Z,6'Z-nonatrienyloxy]-8E-nonenoic acid)
Cofactors: heme
Expression: up-regulated (infiltration with Pseudomonas syringae pv. maculicola leads to high expression of 9-DES after 612 h)
Source tissue: plant
Names used: 9-DES; 9-divinyl ether synthase

Fammartino, A.; Verdaguer, B.; Fournier, J.; Tamietti, G.; Carbonne, F.; Esquerre-Tugaye, M.T.; Cardinale, F. Coordinated transcriptional regulation of the divinyl ether biosynthetic genes in tobacco by signal molecules related to defense (2010), Plant Physiol. Biochem., 48, 225-231.
Organisms: Nicotiana tabacum
Expression: DES1 gene expression is not detectable in healthy or wounded stems, leaves and roots of tobacco plants; up-regulated (ethylene and methyl jasmonate positively stimulate the transcription of DES1)
Source tissue: seedling
Names used: 9-divinyl ether synthase; DES1; DVE synthase

Grechkin, A.N. Hydroperoxide lyase and divinyl ether synthase (2002), Prostaglandins Other Lipid Mediat., 68-69, 457-470.
Organisms: Solanum lycopersicum, Solanum tuberosum
Substrates and products: (9S)-hydroperoxylinoleic acid + H2O -> ? (potato divinyl ether synthase stereospecifically utilizes (9S)-hydroperoxylinoleic acid) [Solanum tuberosum]; (9S,10E,12Z)-9-hydroperoxyoctadeca-10,12-dienoate + H2O -> 9-[1'(E),3'(Z)-nonadienyloxy]-8(E)-nonenoic acid (product: i.e. colneleic acid) [Solanum tuberosum, Solanum lycopersicum]; (9S,10E,12Z,15Z)-9-hydroperoxy-10,12,15-octadecatrienoic acid + H2O -> 9-[1'(E),3'(Z),6'(Z)-nonatrienyloxy]-8(E)-nonenoic acid (product: i.e. colnelenic acid) [Solanum tuberosum, Solanum lycopersicum]; the enzyme utilizes linoleic and alpha-linolenic acid 9-hydroperoxides as substrates, but is inactive towards 13-hydroperoxides [Solanum tuberosum, Solanum lycopersicum]
Localisation: microsome [Solanum tuberosum, Solanum lycopersicum]
Source tissue: root [Solanum lycopersicum]
Names used: CYP74D [Solanum tuberosum, Solanum lycopersicum]; DES [Solanum tuberosum, Solanum lycopersicum]; divinyl ether synthase [Solanum tuberosum, Solanum lycopersicum]